# hsa-miR-143-5p

Organism: Homo sapiens
Source: DIANA-TarBase

Experimentally supported targets (97):
- ADAMTS1 (ADAM metallopeptidase with thrombospondin type 1 motif 1)
- AFF4 (ALF transcription elongation factor 4)
- AHNAK (AHNAK nucleoprotein)
- ALPK3 (alpha kinase 3)
- ANXA11 (annexin A11)
- ARHGEF7 (Rho guanine nucleotide exchange factor 7)
- ARPC1B (actin related protein 2/3 complex subunit 1B)
- ASB1 (ankyrin repeat and SOCS box containing 1)
- ATG2A (autophagy related 2A)
- ATP2A3 (ATPase sarcoplasmic/endoplasmic reticulum Ca2+ transporting 3)
- ATP5PB (ATP synthase peripheral stalk-membrane subunit b)
- ATRX (ATRX chromatin remodeler)
- CALU (calumenin)
- CCNG1 (cyclin G1)
- CD248 (CD248 molecule)
- CDH2 (cadherin 2)
- CEMIP (cell migration inducing hyaluronidase 1)
- CHDH (choline dehydrogenase)
- CHMP5 (charged multivesicular body protein 5)
- CITED2 (Cbp/p300 interacting transactivator with ED-rich tail 2)
- CMTM6 (CKLF like MARVEL transmembrane domain containing 6)
- COL4A2 (collagen type IV alpha 2 chain)
- CSF3 (colony stimulating factor 3)
- CTSF (cathepsin F)
- DPCD (deleted in primary ciliary dyskinesia homolog (mouse))
- DUSP5 (dual specificity phosphatase 5)
- EMP3 (epithelial membrane protein 3 (MAM blood group))
- ENPP2 (ectonucleotide pyrophosphatase/phosphodiesterase 2)
- EPG5 (ectopic P-granules 5 autophagy tethering factor)
- FADS1 (fatty acid desaturase 1)
- FNDC3B (fibronectin type III domain containing 3B)
- FTO (FTO alpha-ketoglutarate dependent dioxygenase)
- FYCO1 (FYVE and coiled-coil domain autophagy adaptor 1)
- GPI (glucose-6-phosphate isomerase)
- H1-3 (H1.3 linker histone, cluster member)
- HEG1 (heart development protein with EGF like domains 1)
- HERC1 (HECT and RLD domain containing E3 ubiquitin protein ligase family member 1)
- HIF1AN (hypoxia inducible factor 1 subunit alpha inhibitor)
- JAK1 (Janus kinase 1)
- JPT1 (Jupiter microtubule associated homolog 1)
- KBTBD2 (kelch repeat and BTB domain containing 2)
- KCNJ2 (potassium inwardly rectifying channel subfamily J member 2)
- KXD1 (KxDL motif containing 1)
- LIPH (lipase H)
- MDK (midkine)
- MICB (MHC class I polypeptide-related sequence B)
- MMP2 (matrix metallopeptidase 2)
- MMS19 (MMS19 cytosolic iron-sulfur assembly component)
- MPP7 (MAGUK p55 scaffold protein 7)
- MPZL1 (myelin protein zero like 1)
- MTDH (metadherin)
- MYH9 (myosin heavy chain 9)
- NFIL3 (nuclear factor, interleukin 3 regulated)
- NUP188 (nucleoporin 188)
- PACSIN2 (protein kinase C and casein kinase substrate in neurons 2)
- PARP1 (poly(ADP-ribose) polymerase 1)
- PCM1 (pericentriolar material 1)
- PDHB (pyruvate dehydrogenase E1 subunit beta)
- PDIA6 (protein disulfide isomerase family A member 6)
- PHGDH (phosphoglycerate dehydrogenase)
- PIK3R2 (phosphoinositide-3-kinase regulatory subunit 2)
- PLRG1 (pleiotropic regulator 1)
- PPP1CB (protein phosphatase 1 catalytic subunit beta)
- PPP2CA (protein phosphatase 2 catalytic subunit alpha)
- PRKCE (protein kinase C epsilon)
- PRKX (protein kinase cAMP-dependent X-linked catalytic subunit)
- PRRC2A (proline rich coiled-coil 2A)
- PSD3 (pleckstrin and Sec7 domain containing 3)
- PSMB8 (proteasome 20S subunit beta 8)
- PTCD3 (pentatricopeptide repeat domain 3)
- RAP1GAP2 (RAP1 GTPase activating protein 2)
- RIC8A (RIC8 guanine nucleotide exchange factor A)
- RICTOR (RPTOR independent companion of MTOR complex 2)
- RNPS1 (RNA binding protein with serine rich domain 1)
- SCRN1 (secernin 1)
- SEC61A1 (SEC61 translocon subunit alpha 1)
- SELENON (selenoprotein N)
- SMARCAD1 (SNF2 related chromatin remodeling ATPase with DExD box 1)
- SNAI2 (snail family transcriptional repressor 2)
- SNRNP200 (small nuclear ribonucleoprotein U5 subunit 200)
- SNRPD3 (small nuclear ribonucleoprotein D3 polypeptide)
- SOD2 (superoxide dismutase 2)
- SPTBN1 (spectrin beta, non-erythrocytic 1)
- SQSTM1 (sequestosome 1)
- STC2 (stanniocalcin 2)
- TASOR2 (transcription activation suppressor family member 2)
- TBCC (tubulin folding cofactor C)
- TCEAL5 (transcription elongation factor A like 5)
- TRAPPC10 (trafficking protein particle complex subunit 10)
- UACA (uveal autoantigen with coiled-coil domains and ankyrin repeats)
- UBA1 (ubiquitin like modifier activating enzyme 1)
- UBASH3B (ubiquitin associated and SH3 domain containing B)
- UBB (ubiquitin B)
- UBC (ubiquitin C)
- USP22 (ubiquitin specific peptidase 22)
- XRN2 (5'-3' exoribonuclease 2)
- ZBTB1 (zinc finger and BTB domain containing 1)
